MNXR168311: reaction in the MetaNetX namespace

Reaction: 1-octadecanoyl-2-(9Z-octadecenoyl)-sn-glycerol (MNXM150136) + phosphate (MNXM9) = 1-octadecanoyl-2-(9Z-octadecenoyl)-sn-glycero-3-phosphate (MNXM66635) + H2O (WATER)
Mass and charge balanced.

The same reaction in each source database:
- Rhea 43284: 1-octadecanoyl-2-(9Z-octadecenoyl)-sn-glycero-3-phosphate + H2O = 1-octadecanoyl-2-(9Z-octadecenoyl)-sn-glycerol + phosphate
